ACCS
Organism: Homo sapiens
Identifier: Q96QU6
Protein name: 1-aminocyclopropane-1-carboxylate synthase-like protein 1

Regulation collected from pathway and interaction resources:
- STAT6 (Signal transducer and activator of transcription 6) regulates transcription of ACCS [PAZAR; PMID 21828071]
- Binding partners, no direction known: ACCS [HPRD, HuRI, IntAct; PMID 16189514, 25416956, 31515488, 32296183]; FBF1 [HPRD, SPIKE; PMID 16189514]

Intercellular roles and location: intracellular